A KEGG ortholog group

Pathways:
  PPAR signaling pathway (map03320)
  Cholesterol metabolism (map04979)

Functional classification:
  KEGG Orthology (KO) > Brite Hierarchies > Protein families: signaling and cellular processes > Exosome
  Exosome > Exosomal proteins > Exosomal proteins of breast milk

This ortholog is angiopoietin-like 4.
KEGG ortholog K08767
Symbol: ANGPTL4, PGAR

Genes in model organisms:
  Homo sapiens (human): ANGPTL4
  Mus musculus (house mouse): Angptl4
  Rattus norvegicus (rat): Angptl4
  Danio rerio (zebrafish): angptl4

References:
  Kim I et al. Hepatic expression, synthesis and secretion of a novel fibrinogen/angiopoietin-related protein that prevents endothelial-cell apoptosis. Biochem J 346 Pt 3:603-10 (2000) doi:10.1042/bj3460603
